Curated chemical-gene interactions, Comparative Toxicogenomics Database
Organism: Canis lupus familiaris

Effects on cell and tissue processes:
- the compound inhibits the reaction [Nicotine affects cardiac muscle contraction], in Heart (PMID 8124816)

Compound: Tiopronin (MeSH D008625)
